Functional roles, each with the reactions it catalyses.

Isoleucyl-tRNA synthetase (EC 6.1.1.5)
  rxn13782: (nothing) <=> Protein biosynthesis

These steps belong to the SEED subsystem Cell Division Cluster.
Class: Clustering-based subsystems > Cell Division